Organism: Sulfurovum sp. (strain NBC37-1)

Sub-pathway: L-isoleucine from 2-oxobutanoate
Step 3 of 4: Dihydroxy-acid dehydratase, gene ilvD (SUN_2427), UniProt A6QD02, EC 4.2.1.9
  (2R)-2,3-dihydroxy-3-methylbutanoate => 3-methyl-2-oxobutanoate + H2O [RHEA:24809]
  (2R,3R)-2,3-dihydroxy-3-methylpentanoate => (S)-3-methyl-2-oxopentanoate + H2O [RHEA:27694]
  Cofactors: [2Fe-2S] cluster, Mg(2+)
  Evidence for the pathway: by sequence model

Pathway: L-isoleucine biosynthesis (amino-acid biosynthesis) in Sulfurovum sp. (strain NBC37-1).
